HADHB (Homo sapiens): relations recorded in HumanCyc
These relations were computed from reaction records, so a cited paper may support only one of the underlying steps.

HADHB catalyses a step that follows the step catalysed by AANAT [PMID 7639525, 10722724, 13084583]; ABHD5 [PMID 7639525]; ACAT1 [PMID 676035, 1550553, 3597357, 4062874, 7639525, 7649996 and 19 more]; ACAT2 [PMID 7639525, 15733928]; ACOT1 [PMID 7639525, 16940157]; ACOT12 [PMID 7639525]; ACOT2 [PMID 1550553, 3597357, 4062874, 7639525, 7649996, 7775433 and 28 more]; ACOT4 [PMID 7639525, 16940157]; ACOT7 [PMID 3597357, 4062874, 7639525, 7649996, 7775433, 7923814 and 22 more]; ACOT8 [PMID 7567999, 7639525]; ACOT9 [PMID 1550553, 7639525, 16940157, 20470824, 22465940, 22586271 and 2 more]; AGPAT1 [PMID 838734, 7639525]; AGPAT2 [PMID 7639525]; AGPAT3 [PMID 7639525]; AGPAT4 [PMID 7639525]; AGPAT5 [PMID 7639525]; ALAS1 [PMID 1550553, 1939222, 2095458, 2263504, 7639525, 7649996 and 14 more]; ALAS2 [PMID 1550553, 1939222, 2095458, 2263504, 7639525, 7649996 and 14 more]; AWAT1 [PMID 7639525]; AWAT2 [PMID 7639525]; BAAT [PMID 7639525]; CERS1 [PMID 7639525, 9872981]; CERS2 [PMID 7639525, 18165233, 20110363]; CERS3 [PMID 7639525, 22038835]; CERS4 [PMID 7639525, 12912983].
HADHB catalyses a step that follows the step catalysed by CERS5 [PMID 7639525, 16100120]; CERS6 [PMID 7639525, 15823095, 25295788]; CHAT [PMID 7639525]; CLYBL [PMID 7639525, 24334609]; COASY [PMID 7639525, 11923312]; CPT1A [PMID 7639525, 29425493]; CPT1B [PMID 7639525, 9344464]; CPT1C [PMID 7639525]; CPT2 [PMID 1528846, 1988962, 7639525, 7649996, 7775433, 7923814 and 12 more]; CRAT [PMID 3597357, 3759988, 4062874, 7639525, 7649996, 7775433 and 16 more]; CROT [PMID 7639525, 10486279]; DGAT1 [PMID 7639525]; DGAT2 [PMID 7639525]; DLAT [PMID 2198287, 7639525]; ELOVL1 [PMID 7639525, 8584017, 10970790, 23689133]; ELOVL2 [PMID 7639525, 12371743]; ELOVL4 [PMID 7639525, 18329855]; ELOVL5 [PMID 7639525, 10970790]; ELOVL6 [PMID 7639525, 11567032]; ELOVL7 [PMID 7639525, 21959040]; FAR1 [PMID 7639525, 15220348]; FAR2 [PMID 7639525]; FASN [PMID 7567999, 7639525]; GCAT [PMID 2263504, 7639525, 7649996, 7775433, 7923814, 9469587 and 11 more]; GLYAT [PMID 657530, 931988, 1550553, 3705620, 3707752, 7639525 and 18 more].
HADHB catalyses a step that follows the step catalysed by GLYATL1 [PMID 931988, 1550553, 3705620, 7639525, 7802672]; GLYATL2 [PMID 931988, 1550553, 3705620, 7639525, 7802672]; GNPAT [PMID 7639525, 9536089]; GNPNAT1 [PMID 7639525]; GPAM [PMID 7639525]; GPAT2 [PMID 7639525]; GPAT3 [PMID 7639525]; GPAT4 [PMID 7639525]; HGSNAT [PMID 7639525]; HIBCH [PMID 1550553, 7639525, 8824301, 13457352]; HMGCR [PMID 2991281, 7639525, 8584017, 10698924]; HMGCS1 [PMID 7639525, 7913309]; HMGCS2 [PMID 1550553, 7639525, 7649996, 7775433, 7893153, 7923814 and 12 more]; KAT2A [PMID 7639525, 29211711]; LCLAT1 [PMID 7639525]; LPCAT1 [PMID 7639525]; LPCAT2 [PMID 7639525]; LPCAT3 [PMID 7639525]; LPCAT4 [PMID 7639525]; LRAT [PMID 7639525]; MBOAT1 [PMID 7639525]; MBOAT2 [PMID 7639525]; MBOAT7 [PMID 7639525]; MOGAT1 [PMID 7639525]; MOGAT2 [PMID 7639525].
HADHB catalyses a step that follows the step catalysed by MOGAT3 [PMID 7639525]; NAA20 [PMID 7639525, 18570629]; NAA25 [PMID 7639525, 18570629]; NAGS [PMID 1550553, 7126172, 7639525, 7649996, 7775433, 7923814 and 15 more]; NAT1 [PMID 7639525]; NAT2 [PMID 7639525]; NAT8 [PMID 7639525]; NMT1 [PMID 7639525]; NMT2 [PMID 7639525]; OXCT1 [PMID 10964512, 11756565, 17143551, 17143552]; OXCT2 [PMID 10964512, 11756565, 17143551, 17143552]; SAT1 [PMID 7639525, 7873553]; SAT2 [PMID 7639525]; SOAT1 [PMID 7639525, 8407899, 8584017, 9020103, 9857049, 15850387]; SOAT2 [PMID 7639525, 9756920]; SPTLC1 [PMID 7639525, 9363775]; SPTLC2 [PMID 7639525, 9363775]; SPTLC3 [PMID 7639525, 9363775]; SPTSSA [PMID 7639525, 9363775].
HADHB catalyses a step that precedes the step catalysed by AANAT [PMID 10722724, 13084583]; ACACA [PMID 20952656]; ACACB [PMID 7649996, 7775433, 7923814, 9469587, 9568246, 9819701 and 10 more]; ACAT1 [PMID 676035, 1550553, 3709573, 7649996, 7775433, 7923814 and 17 more]; ACAT2 [PMID 15733928]; ACOT12; ACOT7 [PMID 7639525, 7649996, 7775433, 7923814, 9153233, 9469587 and 17 more]; ACOT8 [PMID 7567999, 7639525]; ACOT9 [PMID 7639525]; CHAT; CLYBL [PMID 7639525, 24334609]; CRAT [PMID 3759988, 7649996, 7775433, 7923814, 9469587, 9568246 and 11 more]; DLAT [PMID 2198287, 3174635, 9045657, 16049940, 19737925]; GCAT [PMID 3536927, 7649996, 7775433, 7923814, 9469587, 9568246 and 11 more]; GNPNAT1; HGSNAT; HMGCS1 [PMID 7913309]; HMGCS2 [PMID 1550553, 7649996, 7775433, 7893153, 7923814, 9469587 and 13 more]; LPCAT1; LPCAT2; LRAT; NAA20 [PMID 18570629]; NAA25 [PMID 18570629]; NAGS [PMID 1550553, 7126172, 7649996, 7775433, 7923814, 8898873 and 14 more]; NAT1.
HADHB catalyses a step that precedes the step catalysed by NAT2; NAT8; PCCA [PMID 3460076, 7639525, 8188292, 8434582, 9469587, 9819701 and 1 more]; PCCB [PMID 3460076, 7639525, 8188292, 8434582, 9469587, 9819701 and 1 more]; SAT1 [PMID 7873553]; SAT2; SLC33A1.
HADHB controls consumption of 2-methyl-3-oxoacyl-CoA(4-) [PMID 7639525].
HADHB controls production of propionyl-CoA(4-) [PMID 7639525, 9469587, 9819701, 10407780].